MNXR166466: abieta-7,13-dien-18-ol hydroxylase

Reaction: 2 reduced [NADPH--hemoprotein reductase] + abieta-7,13-dien-18-ol + 2 O2 = 2 oxidized [NADPH--hemoprotein reductase] + abieta-7,13-dien-18-oate + 3 H2O
Not balanced or not checked.
Compounds:
- reduced [NADPH--hemoprotein reductase] (MNXM1090405; rheaG:11964)
- abieta-7,13-dien-18-ol (MNXM731892; chebi:29510), C20H32O, charge 0, SMILES CC(C)C1=CC2=CC[C@H]3[C@](C)(CO)CCC[C@]3(C)[C@H]2CC1
- O2 (MNXM735438; chebi:15379), O2, charge 0, SMILES O=O
- oxidized [NADPH--hemoprotein reductase] (MNXM1090406; rheaG:11965)
- abieta-7,13-dien-18-oate (MNXM733987; chebi:35680), C20H29O2, charge -1, SMILES CC(C)C1=CC2=CC[C@@H]3[C@](C)(CCC[C@@]3(C)C(=O)[O-])[C@H]2CC1
- H2O (WATER; mnx:WATER), H2O, charge 0, SMILES [H]O[H]
EC numbers: 1.14.14.145 (abieta-7,13-dien-18-ol hydroxylase)

The same reaction in each source database:
- Rhea 26221: abieta-7,13-dien-18-ol + 2 reduced [NADPH--hemoprotein reductase] + 2 O2 = abieta-7,13-dien-18-oate + 2 oxidized [NADPH--hemoprotein reductase] + 3 H2O + 3 H(+)
